Mboat2, membrane bound O-acyltransferase domain containing 2 (Mus musculus)

Lipid-related gene in the LIPID MAPS Proteome Database (LMP003172). Gene ID 67216. UniProt Q8BN01.

Synonyms: 2810049G06Rik; AU022889; AW547221; LPCAT4; Moact2; Oact2
Map Location: 12 A1.3 12
Biophysicochemical Properties: Kinetic parameters: KM=5.3 uM for oleoyl-CoA (in the presence of LPC C16:0 as cosubstrate) {ECO:0000269 PubMed:18287005}; KM=48.15 uM for oleoyl-CoA (in the presence of LPE C16:0 as cosubstrate) {ECO:0000269 PubMed:18287005}; KM=7.9 uM for LPC C16:0 (in the presence of oleoyl-CoA as cosubstrate) {ECO:0000269 PubMed:18287005}; KM=27.7 uM for LPE C16:0 (in the presence of oleoyl-CoA as cosubstrate) {ECO:0000269 PubMed:18287005}; Vmax=24.24 nmol/min/mg enzyme with oleoyl-CoA and LPC C16:0 as substrates {ECO:0000269 PubMed:18287005}; Vmax=26.3 nmol/min/mg enzyme with oleoyl-CoA and LPE C16:0 as substrates {ECO:0000269 PubMed:18287005};
Catalytic Activity: Acyl-CoA + 1-acyl-sn-glycero-3-phosphocholine = CoA + 1,2-diacyl-sn-glycero-3-phosphocholine.
Catalytic Activity: Acyl-CoA + 1-acyl-sn-glycero-3- phosphoethanolamine = CoA + 1,2-diacyl-sn-glycero-3- phosphoethanolamine.
Function: Acyltransferase which mediates the conversion of lysophosphatidylcholine (1-acyl-sn-glycero-3-phosphocholine or LPC) into phosphatidylcholine (1,2-diacyl-sn-glycero-3- phosphocholine or PC) (LPCAT activity). To a lesser extent, also catalyzes the acylation of lysophosphatidylethanolamine (1-acyl- sn-glycero-3-phosphoethanolamine or LPE) into phosphatidylethanolamine (1,2-diacyl-sn-glycero-3- phosphoethanolamine or PE) (LPEAT activity). Prefers oleoyl-CoA as the acyl donor. Lysophospholipid acyltransferases (LPLATs) catalyze the reacylation step of the phospholipid remodeling pathway also known as the Lands cycle. {ECO:0000269 PubMed:18287005}.
Pathway: Lipid metabolism; phospholipid metabolism.
Similarity: Belongs to the membrane-bound acyltransferase family. {ECO:0000305}.
Subcellular Location: Membrane {ECO:0000305}; Multi-pass membrane protein {ECO:0000305}. Endoplasmic reticulum {ECO:0000269 PubMed:18287005}.
Tissue Specificity: Highly expressed in epididymis, brain, testis, and ovary. {ECO:0000269 PubMed:18287005}.
KEGG pathways: Glycerolipid metabolism; Glycerophospholipid metabolism; Metabolic pathways; Triacylglycerol biosynthesis
Reactome pathways: Acyl chain remodelling of PC; Acyl chain remodelling of PE; Glycerophospholipid biosynthesis; Metabolism; Metabolism of lipids and lipoproteins; Phospholipid metabolism
GO function: 1-acylglycerophosphocholine O-acyltransferase activity (IEA)
GO process: phospholipid biosynthetic process (IEA)
GO component: endoplasmic reticulum (IEA); integral component of membrane (IEA)
Domains: Membrane bound O-acyl transferase, MBOAT